EC 3.2.1.4: cellulase (BRENDA) (part 37 of 49)
Reaction: endohydrolysis of (1->4)-beta-D-glucosidic linkages in cellulose, lichenin and cereal beta-D-glucans

Temperature range (continued):
- 35-60 °C (35°C: about 50% of maximal activity, 60°C: about 50% of maximal activity); Streptomyces lividans [Kluepfel 1986]
- 35-75 °C (over 50% of maximal activity within this range); Bacillus licheniformis [de Araujo 2019]
- 35-75 °C (over 50% of maximal activity within this range, profile overview); Acetivibrio thermocellus [Jeng 2019]
- 37-52 °C; Coptotermes formosanus [Zhang 2009]
- 37-60 °C (incubation temperature ranged from 37°C to 60°C); Trichoderma reesei [Tebeka 2009]
- 37-70 °C (about 35% of maximal activity at 37°C and at 70°C); Robillarda sp. [Yoshigi 1988]
- 37-80 °C (37°C: about 50% of maximal activity of the catalytic domain and of the whole enzyme, 80°C: about 30% of maximal activity of the catalytic domain, about 45% of maximal activity of the whole enzyme); Streptomyces rochei [Irdani 1996]
- 4-80 °C (4°C: about 85.3% of maximal activity, 80°C: about 68.5% of maximal activity); uncultured bacterium [Zhao 2021]
- 40 °C (56% of maximum activity); Paenibacillus sp. X4 [Lee 2018]
- 40 °C (80% of maximum activity); Bacillus subtilis [Rawat 2012]
- 40-100 °C (40°C: about 60% of maximal activity, 100°C: about 85% of maximal activity, hydrolysis of carboxymethylcellulose); Aquifex aeolicus [Kim 2000]
- 40-55 °C; Xanthomonas campestris pv. campestris [Rosseto 2016]
- 40-60 °C; Bacillus mycoides [Balasubramanian 2012]
- 40-60 °C (40°C: about 55% of maximal activity, 60°C: about 65% of maximal activity); Trichoderma reesei [Sprey 1992]
- 40-60 °C (more than 90% of maximum activity); Actinomyces sp. 40 [Kim 2016a]
- 40-80 °C (40°C: about 40% of maximal activity, 80°C: about 30% of maximal activity, endoglucanase EG60); Chrysosporium lucknowense [Bukhtojarov 2004b]
- 40-80 °C (40°C: about 40% of maximal activity, 80°C: about 50% of maximal activity, substrate: xylan); Thermochaetoides thermophila [Hua 2018]
- 40-80 °C (40°C: about 50% of maximal activity, 80°C: about 50% of maximal activity, substrate: carboxymethyl cellulose); Thermochaetoides thermophila [Hua 2018]
- 40-80 °C (40°C: about 55% of maximal activity, 80°C: about 55% of maximal activity, endoglucanase EG47); Chrysosporium lucknowense [Bukhtojarov 2004b]
- 40-80 °C (over 60% of maximal activity within this range, profile overview); uncultured bacterium [Zhao 2018]
- 40-95 °C (activity range, profile, overview); Bacillus subtilis [Yang 2010]
- 45-70 °C; Phanerodontia chrysosporium [Huy 2016b]
- 45-75 °C (45°C: about 45% of maximal activity, 75°C: about 60% of maximal activity, endoglucanase EG25); Chrysosporium lucknowense [Bukhtojarov 2004a]
- 45-75 °C (activity range); Aspergillus niger [Bose 2011]
- 5 °C (more than 50% of maximum activity); Citrobacter farmeri [Bai 2016]
- 5-40 °C (the enzyme shows 88% and 77% of maximal activity at 20°C and 40°C, and 63% and 38% of maximal activity at 10°C and at 5°C); uncultured bacterium [Schroeder 2018]
- 5-45 °C (34.7% of maximal activity at 5°C, maximal activity at 45°C, rapid loss of activity above. The cold adaptation of enzyme CelX is possibly due to the presence of the unusually long linker between the catalytic module and the cellulose-binding domain); Pseudoalteromonas sp. DY3 [Basit 2018]
- 50 °C (90% of maximum activity); Artemia salina, Paenibacillus sp. Y2 [Zin 2014, Lee 2017]
- 50-100 °C; Brevibacillus sp. [Liang 2009]
- 50-70 °C (50°C: about 35% of maximal activity, 70°C: about 45% of maximal activity); Thermochaetoides thermophila [Ganju 1990]
- 50-70 °C (50°C: about 45% of maximal activity, 70°C: about 60% of maximal activity, recombinant His-tagged cellulase Xf818his); Xylella fastidiosa [Wulff 2006]
- 50-70 °C (activity at 50°C is about 20% compared to the activity at 70°C); Thermothelomyces thermophilus [van den Brink 2013]
- 50-70 °C (activity at 50°C is about 35% compared to the activity at 70°C); Thermothelomyces heterothallicus [van den Brink 2013]
- 50-70 °C (activity at 50°C is about 40% compared to the activity at 70°C); Thermothelomyces heterothallicus [van den Brink 2013]
- 50-70 °C (activity at 70°C is about 30% higher compared to activity at 50°C); Aspergillus niger [van den Brink 2013]
- 50-70 °C (activity at 70°C is slightly higher than activity at 50°C); Trichoderma reesei [van den Brink 2013]
- 50-75 °C (50°C: about 35% of maximal activity, 75°C: about 60% of maximal activity, endoglucanase EG44); Chrysosporium lucknowense [Bukhtojarov 2004a]
- 50-75 °C (optimal enzymatic reaction temperature tested); Bacillus subtilis [Wang 2009a]
- 50-80 °C (50°C: about 30% of maximal activity, 80°C: about 35% of maximal activity, endoglucanase EG51); Chrysosporium lucknowense [Bukhtojarov 2004b]
- 50-80 °C (50°C: about 40% of maximal activity, 80°C: about 30% of maximal activity, deletion variants CelEM1, CelEM2 and CelEM3); Acetivibrio thermocellus [Abdeev 2001]
- 50-80 °C (50°C: about 70% of maximal activity, 80°C: about 50% of maximal activity); Melanocarpus albomyces [Miettinen-Oinonen 2004a]
- 55 °C (92% of maximum activity); Bacillus subtilis [Kowsalya 2014]
- 55-80 °C (55°C: about 45% of maximal activity, 80°C: about 80% of maximal activity, cellulase I, substrate: carboxymethylcellulose); Thermoascus aurantiacus [Tong 1980]
- 60 °C (67% of maximum activity); Paenibacillus sp. X4 [Lee 2018]
- 60 °C (84% of maximum activity); Artemia salina [Zin 2014]
- 60 °C (87% of maximum activity); Bacillus subtilis [Kowsalya 2014]
- 60-110 °C (enzyme exhibits maximal activity at 95°C and retains 49% activity at 110°C); Saccharolobus solfataricus [Maurelli 2008]
- 60-70 °C (more than 80% of maximal activity is observed for Bx-ENG-2 at 70°C); Bursaphelenchus xylophilus [Shibuya 2008]
- 65 °C (75% of maximum activity); Bacillus subtilis [Kowsalya 2014]
- 70 °C (24% residual activity); Saccharolobus solfataricus [Klose 2012]
- 70 °C (85% of maximum activity, recombinant protein); Sclerotinia sclerotiorum [Chahed 2018]
- 70-130 °C (activity range, profile overview); uncultured archaeon [Suleiman 2019]
- 70-95 °C (70°C: about 60% of maximal activity, 95°C: about 40% of maximal activity); Saccharolobus solfataricus [Huang 2005a]
- 75-100 °C (75°C: 60% of maximal activity, 100°C: about 80% of maximal activity); Saccharolobus solfataricus [Klose 2012]
- 75-110 °C (recombinant enzyme, over 20% of maximal activity within this range, 50% at 80°C and 105°C, profile overview); Saccharolobus shibatae [Boyce 2018]
- 75-99 °C (75°C: about 50% of maximal activity, 99°C: about 60% of maximal activity. Chimeric fusion protein CelA-SSO1949-CelA consists of 70 amino acids CelA followed by 163 amino acids SSO1949 and 29 amino acids CelA, SDS-PAGE); Thermotoga maritima, Saccharolobus solfataricus [Kufner 2013]
- 80 °C (40% of maximum activity); Cryptopygus antarcticus [Song 2017]
- 80 °C (50% of maximum activity); Phanerodontia chrysosporium [Huy 2016a, Huy 2016b]
- 80 °C (57% of maximum activity); Xanthomonas sp. EC102 [Woo 2014]
- 80 °C (more than 50% of maximum activity); Thermothielavioides terrestris [Gao 2017]
- 80 °C (mutants Y30F and Y173F maintain more than 70% of maximum activity); Thermochaetoides thermophila [Chen 2018a]
- 80-100 °C (50% of activity is found in a temperature range from 80°C to 100°C); Thermotoga petrophila [Ul Haq 2015]
- 80-110 °C (80°C: about 40% of maximal activity, 110°C: about 50% of maximal activity); Saccharolobus solfataricus [Maurelli 2008]
- 80-95 °C (more than 70% of maximum activity); Rasamsonia emersonii [Wang 2014]
- 95 °C (95% of maximum activity); Bacillus vallismortis [Gaur 2015]
- 99 °C (79% residual activity); Saccharolobus solfataricus [Klose 2012]

pI:
- 2.86 (isoelectric focusing, endocellulases IV); Rasamsonia emersonii [Moloney 1985]
- 3.08 (isoelectric focusing, endocellulases II); Rasamsonia emersonii [Moloney 1985]
- 3.19 (isoelectric focusing, endocellulases I); Rasamsonia emersonii [Moloney 1985]
- 3.7 (isoelectric focusing, endoglucanase EG60); Chrysosporium lucknowense [Bukhtojarov 2004b]
- 4 (isoelectric focusing); Rasamsonia emersonii [Voutilainen 2010]
- 4 (isoelectric focusing, endoglucanase EG25); Chrysosporium lucknowense [Bukhtojarov 2004a]
- 4.1 (calculated); Rasamsonia emersonii [Voutilainen 2010]
- 4.3 (calculated); Alicyclobacillus vulcanalis, uncultured bacterium [Boyce 2015, Leis 2015]
- 4.3 (isoelectric focusing, pH-range 3.5-9.5); Aspergillus aculeatus [Naika 2007]
- 4.55; Thermochaetoides thermophila [Maheshwari 2000]
- 4.6-4.7; Niallia circulans [Hakamada 2002]
- 4.8 (calculated); Paenibacillus sp. X4 [Lee 2018]
- 4.8 (isoelectric focusing, endoglucanase EG51); Chrysosporium lucknowense [Bukhtojarov 2004b]
- 4.9; Bacillus sp. (in: Bacteria) [Mawadza 2000]
- 4.94 (sequence calculation); Stegonsporium opalus [Zheng 2018]
- 4.95 (sequence calculation); uncultured archaeon [Suleiman 2019]
- 4.98 (sequence calculation); Saccharolobus shibatae [Boyce 2018]
- 5 (calculated); Trichoderma atroviride, Paenibacillus sp. M33 [Huang 2017, Kanchanadumkerng 2017]
- 5.05 (calculated from sequence); Cellulomonas flavigena [Mejia-Castillo 2008]
- 5.2 (calculated); uncultured microorganism [Cheng 2016]
- 5.2 (sequence calculation); Aspergillus glaucus [Li 2018a]
- 5.3; Trichoderma reesei [Jones 2009]
- 5.6 (calculated from sequence, wild-type enzyme (389 amino acids) is expressed with both N (28 residues)- and C (42 residues)-terminal truncations (full length EGPh contains 458 amino acids) with a signal peptide sequence of 28 residues and a C-terminal region involved in anchoring); Pyrococcus horikoshii [Yang 2012]
- 5.7 (isoelectric focusing, endoglucanase EG28); Chrysosporium lucknowense [Bukhtojarov 2004a]
- 5.7 (isoelectric focusing, endoglucanase EG47); Chrysosporium lucknowense [Bukhtojarov 2004b]
- 5.9 (calculated); Thermochaetoides thermophila [Zhou 2017]
- 6 (isoelectric focusing, endoglucanase EG44); Chrysosporium lucknowense [Bukhtojarov 2004a]
- 6.02 (calculated from sequence); Thermochaetoides thermophila [Hua 2018]
- 6.02 (sequence calculation); Thermochaetoides thermophila [Hua 2018]
- 6.4 (isoelectric focusing); Thermothielavioides terrestris [Kvesitadze 1995]
- 6.43 (sequence calculation); Sclerotinia sclerotiorum [Chahed 2014]
- 6.5 (calculated from sequence); Cytophaga hutchinsonii [Louime 2007]
- 6.9 (hydrolysis of carboxymethylcellulose); Volvariella volvacea [Ding 2001]
- 6.9 (isoelectric focusing); Mycothermus thermophilus [Silva 2013]
- 7.1; Ampullaria crossean [Wang 2003]
- 7.5; Trichoderma reesei [Sandgren 2005]
- 7.6 (calculated); Batocera horsfieldi [Xia 2013]
- 8.12 (calculated from sequence); Bacillus subtilis [Ma 2020]

pH stability:
- 1-10 (37°C, 1 h, more than than 80% of maximum activity); Rasamsonia emersonii [Wang 2014]
- 1-2 (5°C, 24 h, about 30% loss of activity); Bacillus sp. (in: Bacteria) [Kim 2005]
- 1-3 (5°C, 24 h, about 80% loss of activity); Bacillus sp. (in: Bacteria) [Kim 2005]
- 1-8 (purified recombinant enzyme, stable, over 85% within this range); Bispora sp. MEY-1 [Luo 2010]
- 1.8 (80°C, half-life 8 h); Saccharolobus solfataricus [Huang 2005b]
- 10 (10 min, 20% of residual enzymatic activity); Thermotoga petrophila [Ul Haq 2015]
- 10 (5°C, 24 h, about 15% loss of activity); Bacillus sp. (in: Bacteria) [Kim 2005]
- 10 (purified recombinant enzyme, Tm is 55°C); Bacillus licheniformis [de Araujo 2019]
- 11 (10 min, 20% of residual enzymatic activity); Thermotoga petrophila [Ul Haq 2015]
- 11 (5°C, 24 h, about 25% loss of activity); Bacillus sp. (in: Bacteria) [Kim 2005]
- 2-11 (80-100% acticity, enzymes are preincubated in the buffers without substrate at 37°C for 2 h, and the residual activities are measured at optimal conditions for 30 min, 60°C and pH 6.0 for EgGH45); Phialophora sp. CGMCC 3328 [Zhao 2012]
- 2-11 (80-100% activity, enzymes are preincubated in the buffers without substrate at 37°C for 2 h, and the residual activities are measured at optimal conditions for 30 min, 65°C and pH 7); Phialophora sp. CGMCC 3328 [Zhao 2012]
- 2-12 (25°C, 24 h, cellulase II, stable); Thermoascus aurantiacus [Tong 1980]
- 2-12 (cellulase II is stable); Thermoascus aurantiacus [Shepherd 1988]
- 3 (10 min, 20% of residual enzymatic activity); Thermotoga petrophila [Ul Haq 2015]
- 3-10; Paenibacillus sp. M33 [Kanchanadumkerng 2017]
- 3-11 (24 h, 30°C, stable, endo-beta-1,4-glucanase EG27); Ampullaria crossean [Li 2005]
- 3-11 (recombinant enzyme NMgh45, over 80% activity remains after 24 h); uncultured bacterium [Zhao 2018]
- 3-11 (stable); Humicola insolens [Hayashida 1988]
- 3-5 (purified native enzyme, 60% activity remaining at pH 3.0 after 24 h, completely stable at pH 5.0); Aspergillus tubingensis [Prajapati 2018]
- 3-6 (30°C, 48 h, stable); Irpex lacteus [Kanda 1980]
- 3-7; Thermoascus aurantiacus [Dave 2015]
- 3-7 (30°C, 24 h, stable); Trichoderma viride [Liu 2006a]
- 3-7 (purified recombinant His-tagged enzyme, 75°C, 95-100% activity remaining after 24 h at pH 5.0-7.0, 41% at pH 3.0 and 45% at pH 4.0 after 24 h, complete loss of activity at pH 2.5 and pH 9); uncultured archaeon [Suleiman 2019]
- 3-8; Mycothermus thermophilus [Meleiro 2017]
- 3-8 (cellulase I is stable); Fusarium verticillioides [Matsumoto 1974]
- 3-8 (stable); Trametes hirsuta, Aspergillus fischeri [Nozaki 2007, Liu 2015]
- 3-9 (35°C, stable for 24 h); Aspergillus niger [Bansal 2014]
- 3.5 (3 h, no loss of activity); Aspergillus niger [Rawat 2015]
- 3.5 (rapid inactivation below, CMCase I); Robillarda sp. [Yoshigi 1988]
- 3.5-5 (stable for 24 h); Thermoascus aurantiacus [Kawamori 1987]
- 3.5-6.5 (stable); Gymnascella citrina [Jabbar 2008]
- 3.5-7.5; Thermothelomyces thermophilus [de Cassia Pereira 2015]
- 3.5-9.5 (carboxymethycellulase and avicelase acitivity); Humicola insolens [Hayashida 1980]
- 4 (10 min, 50% of residual enzymatic activity is found at pH 4.0 to 7.0); Thermotoga petrophila [Ul Haq 2015]
- 4 (5°C, 24 h, about 40% loss of activity); Bacillus sp. (in: Bacteria) [Kim 2005]
- 4 (purified recombinant His-tagged enzyme, inactivation after 1 h); Pseudoalteromonas sp. DY3 [Basit 2018]
- 4 (purified recombinant enzyme, Tm is 35°C); Bacillus licheniformis [de Araujo 2019]
- 4-10; Thermothelomyces thermophilus [Moretti 2012]

References:
[Kluepfel 1986] Kluepfel, D.; Shareck, F.; Mondou, F.; Morosoli, R. Characterization of cellulase and xylanase activities of Streptomyces lividans (1986), Appl. Microbiol. Biotechnol., 24, 230-234.
[Shepherd 1988] Shepherd, M.G.; Cole, A.L.; Tong, C.C. Cellulases from Thermoascus aurantiacus (1988), Methods Enzymol., 160, 300-307.
[Hayashida 1988] Hayashida, S.; Ohta, K.; Mo, K. Cellulases of Humicola insolens and Humicola grisea (1988), Methods Enzymol., 160, 323-332.
[Sprey 1992] Sprey, B.; Uelker, A. Isolation and properties of a low molecular mass endoglucanase from Trichoderma reesei (1992), FEMS Microbiol. Lett., 92, 253-258.
[Irdani 1996] Irdani, T.; Perito, B.; Mastromei, G. Characterization of a Streptomyces rochei endoglucanase (1996), Ann. N. Y. Acad. Sci., 782, 173-181.
[Yoshigi 1988] Yoshigi, N.; Taniguchi, H.; Sasaki, T. Purification and properties of a new endo-cellulase from Robillarda sp. Y-20 (1988), Agric. Biol. Chem., 52, 1389-1396.
[Kanda 1980] Kanda, T.; Wakabayashi, K.; Nisizawa, K. Purification and properties of a lower-molecular-weight endo-cellulase from Irpex lacteus (Polyporus tulipiferae) (1980), J. Biochem., 87, 1625-1634.
[Matsumoto 1974] Matsumoto, K.; Endo, Y.; Tamiya, N.; Kano, M.; Miyauchi, K.; Abe, J. Studies on cellulase produced by the phytopathogens. Purification and enzymatic properties of cellulase of Fusarium moniliforme (1974), J. Biochem., 76, 563-572.
[Kim 2000] Kim, J.O.; Park, S.R.; Lim, W.J.; Ryu, S.K.; Kim, M.K.; An, C.L.; Cho, S.J.; Park, Y.W.; Kim, J.H.; Yun, H.D. Cloning and characterization of thermostable endoglucanase (Cel8Y) from the hyperthermophilic Aquifex aeolicus VF5 (2000), Biochem. Biophys. Res. Commun., 279, 420-426.
[Abdeev 2001] Abdeev, R.M.; Goldenkova, I.V.; Musiychuk, K.A.; Piruzian, E.S. Exploring the properties of thermostable Clostridium thermocellum cellulase CelE for the purpose of its expression in plants (2001), Biochemistry, 66, 808-813.
[Hakamada 2002] Hakamada, Y.; Endo, K.; Takizawa, S.; Kobayashi, T.; Shirai, T.; Yamane, T.; Ito, S. Enzymatic properties, crystallization, and deduced amino acid sequence of an alkaline endoglucanase from Bacillus circulans (2002), Biochim. Biophys. Acta, 1570, 174-180.
[Miettinen-Oinonen 2004a] Miettinen-Oinonen, A.; Londesborough, J.; Joutsjoki, V.; Lantto, R.; Vehmaanpera, J. Three cellulases from Melanocarpus albomyces for textile treatment at neutral pH (2004), Enzyme Microb. Technol., 34, 332-341.
[Ding 2001] Ding, S.J.; Ge, W.; Buswell, J.A. Endoglucanase I from the edible straw mushroom,Volvariella volvacea: purification, characterization, cloning and expression (2001), Eur. J. Biochem., 268, 5687-5695.
[Mawadza 2000] Mawadza, C.; Hatti-Kaul, R.; Zvauya, R.; Mattiasson, B. Purification and characterization of cellulases produced by two Bacillus strains (2000), J. Biotechnol., 83, 177-187.
[Wang 2003] Wang, J.; Ding, M.; Li, Y.H.; Chen, Q.X.; Xu, G.J.; Zhao, F.K. A monovalent anion affected multi-functional cellulase EGX from the mollusca,Ampullaria crossean (2003), Protein Expr. Purif., 31, 108-114.
[Li 2005] Li, Y.H.; Guo, R.; Yin, Q.Y.; Ding, M.; Zhang, S.L.; Xu, G.J.; Zhao, F.K. Purification and characterization of two endo-beta-1,4-glucanases from mollusca, Ampullaria crossean (2005), Acta Biochim. Biophys. Sin., 37, 702-708.
[Bukhtojarov 2004a] Bukhtojarov, F.E.; Ustinov, B.B.; Salanovich, T.N.; Antonov, A.I.; Gusakov, A.V.; Okunev, O.N.; Sinitsyn, A.P. Cellulase complex of the fungus Chrysosporium lucknowense: isolation and characterization of endoglucanases and cellobiohydrolases (2004), Biochemistry, 69, 542-551.
[Bukhtojarov 2004b] Bukhtojarov, F.E.; Ustinov, B.B.; Salanovich, T.N.; Antonov, A.I.; Gusakov, A.V.; Okunev, O.N.; Sinitsyn, A.P. Cellulase complex of the fungus Chrysosporium lucknowense: isolation and characterization of endoglucanases and cellobiohydrolases (2004), Biokhimiya, 69, 542-551.
[Kim 2005] Kim, J.Y.; Hur, S.H.; Hong, J.H. Purification and characterization of an alkaline cellulase from a newly isolated alkalophilic Bacillus sp. HSH-810 (2005), Biotechnol. Lett., 27, 313-316.
[Sandgren 2005] Sandgren, M.; Stahlberg, J.; Mitchinson, C. Structural and biochemical studies of GH family 12 cellulases: improved thermal stability, and ligand complexes (2005), Prog. Biophys. Mol. Biol., 89, 246-291.
[Louime 2007] Louime, C.; Abazinge, M.; Johnson, E.; Latinwo, L.; Ikediobi, C.; Clark, A.M. Molecular cloning and biochemical characterization of a family-9 endoglucanase with an unusual structure from the gliding bacteria Cytophaga hutchinsonii (2007), Appl. Biochem. Biotechnol., 141, 127-138.
[Liu 2006a] Liu, J.; Xia, W. Purification and characterization of a bifunctional enzyme with chitosanase and cellulase activity from commercial cellulase (2006), Biochem. Eng. J., 30, 82-87.
[Nozaki 2007] Nozaki, K.; Seki, T.; Matsui, K.; Mizuno, M.; Kanda, T.; Amano, Y. Structure and characteristics of an endo-beta-1,4-glucanase, isolated from Trametes hirsuta, with high degradation to crystalline cellulose (2007), Biosci. Biotechnol. Biochem., 71, 2375-2382.
[Mejia-Castillo 2008] Mejia-Castillo, T.; Hidalgo-Lara, M.E.; Brieba, L.G.; Ortega-Lopez, J. Purification, characterization and modular organization of a cellulose-binding protein, CBP105, a processive beta-1,4-endoglucanase from Cellulomonas flavigena (2008), Biotechnol. Lett., 30, 681-687.
[Wulff 2006] Wulff, N.A.; Carrer, H.; Pascholati, S.F. Expression and purification of cellulase Xf818 from Xylella fastidiosa in Escherichia coli (2006), Curr. Microbiol., 53, 198-203.
[Naika 2007] Naika, G.S.; Kaul, P.; Prakash, V. Purification and characterization of a new endoglucanase from Aspergillus aculeatus (2007), J. Agric. Food Chem., 55, 7566-7572.
[Jabbar 2008] Jabbar, A.; Rashid, M.H.; Javed, M.R.; Perveen, R.; Malana, M.A. Kinetics and thermodynamics of a novel endoglucanase (CMCase) from Gymnoascella citrina produced under solid-state condition (2008), J. Ind. Microbiol. Biotechnol., 35, 515-524.
[Wang 2009a] Wang, Y.; Yuan, H.; Wang, J.; Yu, Z. Truncation of the cellulose binding domain improved thermal stability of endo-beta-1,4-glucanase from Bacillus subtilis JA18 (2009), Biores. Technol., 100, 345-349.
[Shibuya 2008] Shibuya, H.; Kikuchi, T. Purification and characterization of recombinant endoglucanases from the pine wood nematode Bursaphelenchus xylophilus (2008), Biosci. Biotechnol. Biochem., 72, 1325-1332.
[Maurelli 2008] Maurelli, L.; Giovane, A.; Esposito, A.; Moracci, M.; Fiume, I.; Rossi, M.; Morana, A. Evidence that the xylanase activity from Sulfolobus solfataricus Oalpha is encoded by the endoglucanase precursor gene (sso1354) and characterization of the associated cellulase activity (2008), Extremophiles, 12, 689-700.
[Zhang 2009] Zhang, D.; Lax, A.R.; Raina, A.K.; Bland, J.M. Differential cellulolytic activity of native-form and C-terminal tagged-form cellulase derived from coptotermes formosanus and expressed in E. coli (2009), Insect Biochem. Mol. Biol., 39, 516-522.
[Tebeka 2009] Tebeka, I.R.; Silva, A.G.; Petri, D.F. Hydrolytic activity of free and immobilized cellulase (2009), Langmuir, 25, 1582-1587.
[Luo 2010] Luo, H.; Yang, J.; Yang, P.; Li, J.; Huang, H.; Shi, P.; Bai, Y.; Wang, Y.; Fan, Y.; Yao, B. Gene cloning and expression of a new acidic family 7 endo-beta-1,3-1,4-glucanase from the acidophilic fungus Bispora sp. MEY-1 (2010), Appl. Microbiol. Biotechnol., 85, 1015-1023.
[Jones 2009] Jones, P.; Vasudevan, P. Cellulose hydrolysis by immobilized Trichoderma reesei cellulase (2009), Biotechnol. Lett., 32, 103-106.
[Liang 2009] Liang, Y.; Yesuf, J.; Schmitt, S.; Bender, K.; Bozzola, J. Study of cellulases from a newly isolated thermophilic and cellulolytic Brevibacillus sp. strain JXL (2009), J. Ind. Microbiol. Biotechnol., 36, 961-970.
[Yang 2010] Yang, D.; Weng, H.; Wang, M.; Xu, W.; Li, Y.; Yang, H. Cloning and expression of a novel thermostable cellulase from newly isolated Bacillus subtilis strain I15 (2010), Mol. Biol. Rep., 37, 1923-1929.
[Bose 2011] Bose, S.; Barnes, C.A.; Petrich, J.W. Enhanced stability and activity of cellulase in an ionic liquid and the effect of pretreatment on cellulose hydrolysis (2011), Biotechnol. Bioeng., 109, 434-443.
[Yang 2012] Yang, T.C.; Legault, S.; Kayiranga, E.A.; Kumaran, J.; Ishikawa, K.; Sung, W.L. The N-terminal beta-sheet of the hyperthermophilic endoglucanase from Pyrococcus horikoshii is critical for thermostability (2012), Appl. Environ. Microbiol., 78, 3059-3067.
[Huang 2005a] Huang, Y.; Krauss, G.; Cottaz, S.; Driguez, H.; Lipps, G. A highly acid-stable and thermostable endo-beta-glucanase from the thermoacidophilic archaeon Sulfolobus solfataricus (2005), Biochem. J., 385, 581-588.
[Klose 2012] Klose, H.; Röder, J.; Girfoglio, M.; Fischer, R.; Commandeur, U. Hyperthermophilic endoglucanase for in planta lignocellulose conversion (2012), Biotechnol. Biofuels, 5, 63.
[Kufner 2013] Kufner, K.; Lipps, G. Construction of a chimeric thermoacidophilic beta-endoglucanase (2013), BMC Biochem., 14, 11.
[Balasubramanian 2012] Balasubramanian, N.; Toubarro, D.; Teixeira, M.; Simos, N. Purification and biochemical characterization of a novel thermo-stable carboxymethyl cellulase from Azorean isolate Bacillus mycoides S122C (2012), Appl. Biochem. Biotechnol., 168, 2191-2204.
[Wang 2014] Wang, K.; Luo, H.; Bai, Y.; Shi, P.; Huang, H.; Xue, X.; Yao, B. A thermophilic endo-1,4-beta-glucanase from Talaromyces emersonii CBS394.64 with broad substrate specificity and great application potentials (2014), Appl. Microbiol. Biotechnol., 98, 7051-7060.
[Zin 2014] Zin, H.W.; Park, K.H.; Choi, T.J. Purification and characterization of a carboxymethyl cellulase from Artemia salina (2014), Biochem. Biophys. Res. Commun., 443, 194-199.
[Rawat 2012] Rawat, R.; Tewari, L. Purification and characterization of an acidothermophilic cellulase enzyme produced by Bacillus subtilis strain LFS3 (2012), Extremophiles, 16, 637-644.
[Xia 2013] Xia, D.; Wei, Y.; Zhang, G.; Zhao, Q.; Zhang, Y.; Xiang, Z.; Lu, C. cDNA cloning, expression, and enzymatic activity of a novel endogenous cellulase from the beetle Batocera horsfieldi (2013), Gene, 514, 62-68.
[Chahed 2014] Chahed, H.; Ezzine, A.; Mlouka, A.B.; Hardouin, J.; Jouenne, T.; Marzouki, M.N. Biochemical characterization, molecular cloning, and structural modeling of an interesting beta-1,4-glucanase from Sclerotinia sclerotiorum (2014), Mol. Biotechnol., 56, 340-350.
[Rawat 2015] Rawat, R.; Kumar, S.; Chadha, B.S.; Kumar, D.; Oberoi, H.S. An acidothermophilic functionally active novel GH12 family endoglucanase from Aspergillus niger HO: purification, characterization and molecular interaction studies (2015), Antonie Van Leeuwenhoek, 107, 103-117.
[Bansal 2014] Bansal, N.; Janveja, C.; Tewari, R.; Soni, R.; Soni, S. Highly thermostable and pH-stable cellulases from Aspergillus niger NS-2: Properties and application for cellulose hydrolysis (2014), Appl. Biochem. Biotechnol., 172, 141-156.
[Boyce 2015] Boyce, A.; Walsh, G. Characterisation of a novel thermostable endoglucanase from Alicyclobacillus vulcanalis of potential application in bioethanol production (2015), Appl. Microbiol. Biotechnol., 99, 7515-7525.
[Kim 2016a] Kim, S.C.; Kang, S.H.; Choi, E.Y.; Hong, Y.H.; Bok, J.D.; Kim, J.Y.; Lee, S.S.; Choi, Y.J.; Choi, I.S.; Cho, K.K. Cloning and characterization of an endoglucanase gene from Actinomyces sp. Korean Native Goat 40 (2016), Asian-Australas. J. Anim. Sci., 29, 126-133.
[Gaur 2015] Gaur, R.; Tiwari, S. Isolation, production, purification and characterization of an organic-solvent-thermostable alkalophilic cellulase from Bacillus vallismortis RG-07 (2015), BMC Biotechnol., 15, 19.
[Leis 2015] Leis, B.; Heinze, S.; Angelov, A.; Pham, V.T.; Thuermer, A.; Jebbar, M.; Golyshin, P.N.; Streit, W.R.; Daniel, R.; Liebl, W. Functional screening of hydrolytic activities reveals an extremely thermostable cellulase from a deep-sea archaeon (2015), Front. Bioeng. Biotechnol., 3, 95.
[Kowsalya 2014] Kowsalya, R.; Gurusamy, R. Optimization, purification and characterization of thermostable cellulase from Bacillus subtilis KG10 isolated from virgin forest of Kovai Kutralam, Coimbatore, India (2014), Int. J. Pharm. Bio. Sci., 5, B432-B448.
[Huy 2016a] Huy, N.D.1; Nguyen, C.L.; Park, H.S.; Loc, N.H.; Choi, M.S.; Kim, D.H.; Seo, J.W.; Park, S.M. Characterization of a novel manganese dependent endoglucanase belongs in GH family 5 from Phanerochaete chrysosporium (2016), J. Biosci. Bioeng., 121, 154-159.
[Liu 2015] Liu, Y.; Dun, B.; Shi, P.; Ma, R.; Luo, H.; Bai, Y.; Xie, X.; Yao, B. A novel GH7 endo-beta-1,4-glucanase from Neosartorya fischeri P1 with good thermostability, broad substrate specificity and potential application in the brewing industry (2015), PLoS ONE, 10, e0137485.
[Woo 2014] Woo, M.H.; Chang, Y.H.; Lee, H.S.; Pak, P.J.; Kim, J.S.; Chung, N. First thermostable endo-beta-1,4-glucanase from newly isolated Xanthomonas sp. EC102 (2014), Protein J., 33, 110-117.
[van den Brink 2013] van den Brink, J.; van Muiswinkel, G.C.; Theelen, B.; Hinz, S.W.; de Vries, R.P. Efficient plant biomass degradation by thermophilic fungus Myceliophthora heterothallica (2013), Appl. Environ. Microbiol., 79, 1316-1324.
[Tong 1980] Tong, C.C.; Cole, A.L.; Shepherd, M.G. Purification and properties of the cellulases from the thermophilic fungus Thermoascus aurantiacus (1980), Biochem. J., 191, 83-94.
[Moloney 1985] Moloney, A. P.; McCrae, S. I.; Wood, T. M.; Coughlan, M. P. Isolation and characterization of 1,4-beta-D-glucan glucanohydrolases of Talaromyces emersonii (1985), Biochem. J., 225, 365-374.
[Ganju 1990] Ganju, R. K.; S. K. Murthy; P. J., Vithayathil Purification and functional characteristics of an endocellulase from Chaetomium thermophile var. coprophile (1990), Carbohydr. Res., 197, 245-255.
[Maheshwari 2000] Maheshwari, R.; Bharadwaj, G.; Bhat, M.K. Thermophilic fungi: their physiology and enzymes (2000), Microbiol. Mol. Biol. Rev., 64, 461-488.
[Zhao 2012] Zhao, J.; Shi, P.; Li, Z.; Yang, P.; Luo, H., Bai, Y., Wang, Y.; Yao, B. Two neutral thermostable cellulases from Phialophora sp. G5 act synergistically in the hydrolysis of filter paper (2012), Bioresour. Technol., 121, 404-410.
[Hayashida 1980] Hayashida, S.; Yoshioka, H. Production and purification of thermostable cellulases from Humicola insolens YH-8 (1980), Agric. Biol. Chem., 44, 1721-1728 .
[Kawamori 1987] Kawamori, M.; Takayama, K.; Takasawa, S. Production of cellulases by a thermophilic fungus, Thermoascus aurantiacus a-131f (1987), Agric. Biol. Chem., 51, 647-654 .
[Kvesitadze 1995] Kvesitadze, E.; Lomitashvili, T.; Khutsishvili, M.; Lamed, R.; Bayer, E. Isolation and properties of a thermostable endoglucanase from a thermophilic mutant strain of Thielavia terrestris (1995), Appl. Biochem. Biotechnol., 50, 137-143 .
[Meleiro 2017] Meleiro, L.; Carli, S.; Fonseca-Maldonado, R.; da Silva Torricillas, M.; Zimbardi, A.; Ward, R.; Jorge, J.; Furriel, R. Overexpression of a cellobiose-glucose-halotolerant endoglucanase from Scytalidium thermophilum (2017), Appl. Biochem. Biotechnol., 185, 316-333.
[Huang 2005b] Huang, Y.; Krauss, G.; Cottaz, S.; Driguez, H.; Lipps, G. A highly acid-stable and thermostable endo-beta-glucanase from the thermoacidophilic archaeon Sulfolobus solfataricus (2005), Biochem. J., 15, 581-588 .
[Dave 2015] Dave, B.; Sudhir, A.; Subramanian, R. Purification and properties of an endoglucanase from Thermoascus aurantiacus (2015), Biotechnol. Rep., 6, 85-90 .
[Moretti 2012] Moretti, M.M.; Bocchini-Martins, D.A.; Silva, R.D.; Rodrigues, A.; Sette, L.D.; Gomes, E. Selection of thermophilic and thermotolerant fungi for the production of cellulases and xylanases under solid-state fermentation (2012), Braz. J. Microbiol., 43, 1062-1071 .
[Silva 2013] Silva, J.C.; Guimaraes, L.H.; Salgado, J.C.; Furriel, R.P.; Polizeli, M.L.; Rosa, J.C.; Jorge, J.A. Purification and biochemical characterization of glucose-cellobiose-tolerant cellulases from Scytalidium thermophilum (2013), Folia Microbiol. (Praha), 58, 561-568 .
[de Cassia Pereira 2015] de Cassia Pereira, J.; Paganini Marques, N.; Rodrigues, A.; Brito de Oliveira, T.; Boscolo, M.; da Silva, R.; Gomes, E.; Bocchini Martins, D.A. Thermophilic fungi as new sources for production of cellulases and xylanases with potential use in sugarcane bagasse saccharification (2015), J. Appl. Microbiol., 118, 928-939 .
[Huy 2016b] Huy, N.D.; Nguyen, C.L.; Park, H.S.; Loc, N.H.; Choi, M.S.; Kim, D.H.; Seo, J.W.; Park, S.M. Characterization of a novel manganese dependent endoglucanase belongs in GH family 5 from Phanerochaete chrysosporium (2016), J. Biosci. Bioeng., 121, 154-159 .
[Voutilainen 2010] Voutilainen, S.; Murray, P.; Tuohy, M.; Koivula, A. Expression of Talaromyces emersonii cellobiohydrolase Cel7A in Saccharomyces cerevisiae and rational mutagenesis to improve its thermostability and activity (2010), Protein Eng. Des. Sel., 23, 69-79 .
[Huang 2017] Huang, X.M.; Li, Q.Q.; Chen, X.L.; Fan, J.X.; Xu, X.H.; Sun, X.D.; Li, D.Y.; Zhao, H.X. Expression and characteristics of an endoglucanase from Trichoderma atroviride (TaEGII) in Saccharomyces cerevisiae (2017), Appl. Biochem. Biotechnol., 182, 1158-1170 .
[Rosseto 2016] Rosseto, F.R.; Manzine, L.R.; de Oliveira Neto, M.; Polikarpov, I. Biophysical and biochemical studies of a major endoglucanase secreted by Xanthomonas campestris pv. campestris (2016), Enzyme Microb. Technol., 91, 1-7 .
[Gao 2017] Gao, J.; Huang, J.W.; Li, Q.; Liu, W.; Ko, T.P.; Zheng, Y.; Xiao, X.; Kuo, C.J.; Chen, C.C.; Guo, R.T. Characterization and crystal structure of a thermostable glycoside hydrolase family 45 1,4-beta-endoglucanase from Thielavia terrestris (2017), Enzyme Microb. Technol., 99, 32-37 .
[Chahed 2018] Chahed, H.; Boumaiza, M.; Ezzine, A.; Marzouki, M.N. Heterologous expression and biochemical characterization of a novel thermostable Sclerotinia sclerotiorum GH45 endoglucanase in Pichia pastoris (2018), Int. J. Biol. Macromol., 106, 629-635 .
[Song 2017] Song, J.M.; Hong, S.K.; An, Y.J.; Kang, M.H.; Hong, K.H.; Lee, Y.H.; Cha, S.S. Genetic and structural characterization of a thermo-tolerant, cold-active, and acidic endo-beta-1,4-glucanase from Antarctic springtail, Cryptopygus antarcticus (2017), J. Agric. Food Chem., 65, 1630-1640 .
[Lee 2017] Lee, J.; Seo, G.; An, S.; Kim, H. A cold-active acidophilic endoglucanase of Paenibacillus sp. Y2 isolated from soil in an alpine region (2017), J. Appl. Biol. Chem., 60, 257-263 .
[Kanchanadumkerng 2017] Kanchanadumkerng, P.; Sakka, M.; Sakka, K.; Wiwat, C. Characterization of endoglucanase from Paenibacillus sp. M33, a novel isolate from a freshwater swamp forest (2017), J. Basic Microbiol., 57, 121-131 .
[Zhou 2017] Zhou, Q.; Ji, P.; Zhang, J.; Li, X.; Han, C. Characterization of a novel thermostable GH45 endoglucanase from Chaetomium thermophilum and its biodegradation of pectin (2017), J. Biosci. Bioeng., 124, 271-276 .
[Lee 2018] Lee, J.P.; Kim, Y.A.; Kim, S.K.; Kim, H. Characterization of a multimodular endo-beta-1,4-glucanase (Cel9K) from Paenibacillus sp. X4 with a potential additive for saccharification (2018), J. Microbiol. Biotechnol., 28, 588-596 .
[Bai 2016] Bai, X.; Yuan, X.; Wen, A.; Li, J.; Bai, Y.; Shao, T. Cloning, expression and characterization of a cold-adapted endo-1, 4-beta-glucanase from Citrobacter farmeri A1, a symbiotic bacterium of Reticulitermes labralis (2016), PeerJ, 2016, e2679 .
[Chen 2018a] Chen, X.; Li, W.; Ji, P.; Zhao, Y.; Hua, C.; Han, C. Engineering the conserved and noncatalytic residues of a thermostable beta-1,4-endoglucanase to improve specific activity and thermostability (2018), Sci. Rep., 8, 2954 .
[Cheng 2016] Cheng, J.; Huang, S.; Jiang, H.; Zhang, Y.; Li, L.; Wang, J.; Fan, C. Isolation and characterization of a non-specific endoglucanase from a metagenomic library of goat rumen (2016), World J. Microbiol. Biotechnol., 32, 1-8 .
[Ul Haq 2015] Ul Haq, I.; Muneer, B.; Hussain, Z.; Khan, M.; Afzal, S.; Majeed, S.; Akram, F.; Akmal, S. Thermodynamic and saccharification analysis of cloned GH12 endo-1,4-beta-glucanase from Thermotoga petrophila in a mesophilic host (2015), Protein Pept. Lett., 22, 785-794 .
[Zheng 2018] Zheng, F.; Vermaas, J.; Zheng, J.; Wang, Y.; Tu, T.; Wang, X.; Xie, X.; Yao, B.; Beckham, G.; Luo, H. Activity and thermostability of GH5 endoglucanase chimeras from mesophilic and thermophilic parents (2018), Appl. Environ. Microbiol., 85, e02079-18 .
[Suleiman 2019] Suleiman, M.; Schroeder, C.; Klippel, B.; Schaefers, C.; Krueger, A.; Antranikian, G. Extremely thermoactive archaeal endoglucanase from a shallow marine hydrothermal vent from Vulcano Island (2019), Appl. Microbiol. Biotechnol., 103, 1267-1274 .
[de Araujo 2019] de Araujo, E.A.; de Oliveira Neto, M.; Polikarpov, I. Biochemical characterization and low-resolution SAXS structure of two-domain endoglucanase BlCel9 from Bacillus licheniformis (2019), Appl. Microbiol. Biotechnol., 103, 1275-1287 .
[Prajapati 2018] Prajapati, B.P.; Kumar Suryawanshi, R.; Agrawal, S.; Ghosh, M.; Kango, N. Characterization of cellulase from Aspergillus tubingensis NKBP-55 for generation of fermentable sugars from agricultural residues (2018), Biores. Technol., 250, 733-740 .
[Jeng 2019] Jeng, W.Y.; Liu, C.I.; Lu, T.J.; Lin, H.J.; Wang, N.C.; Wang, A.H. Crystal structures of the C-terminally truncated endoglucanase Cel9Q from Clostridium thermocellum complexed with cellodextrins and Tris (2019), ChemBioChem, 20, 295-307 .
[Li 2018a] Li, Z.; Pei, X.; Zhang, Z.; Wei, Y.; Song, Y.; Chen, L.; Liu, S.; Zhang, S.H. The unique GH5 cellulase member in the extreme halotolerant fungus Aspergillus glaucus CCHA is an endoglucanase with multiple tolerance to salt, alkali and heat prospects for straw degradation applications (2018), Extremophiles, 22, 675-685 .
[Basit 2018] Basit, A.; Liu, J.; Miao, T.; Zheng, F.; Rahim, K.; Lou, H.; Jiang, W. Characterization of two endo-beta-1, 4-xylanases from Myceliophthora thermophila and their saccharification efficiencies, synergistic with commercial cellulase (2018), Front. Microbiol., 9, 233 .
[Hua 2018] Hua, C.; Li, W.; Han, W.; Wang, Q.; Bi, P.; Han, C.; Zhu, L. Characterization of a novel thermostable GH7 endoglucanase from Chaetomium thermophilum capable of xylan hydrolysis (2018), Int. J. Biol. Macromol., 117, 342-349 .
[Zhao 2018] Zhao, J.; Guo, C.; Zhang, L.; Tian, C. Biochemical and functional characterization of a novel thermoacidophilic, heat and halo-ionic liquids tolerant endo-beta-1,4-glucanase from saline-alkaline lake soil microbial metagenomic DNA (2018), Int. J. Biol. Macromol., 118, 1035-1044 .
[Boyce 2018] Boyce, A.; Walsh, G. Expression and characterisation of a thermophilic endo-1,4-beta-glucanase from Sulfolobus shibatae of potential industrial application (2018), Mol. Biol. Rep., 45, 2201-2211 .
[Schroeder 2018] Schroeder, C.; Burkhardt, C.; Busch, P.; Schirrmacher, G.; Claren, J.; Antranikian, G. Characterization of a theme C glycoside hydrolase family 9 endo-beta-glucanase from a biogas reactor metagenome (2018), Protein J., 37, 454-460 .
[Ma 2020] Ma, L.; Aizhan, R.; Wang, X.; Yi, Y.; Shan, Y.; Liu, B.; Zhou, Y.; Lue, X. Cloning and characterization of low-temperature adapted GH5-CBM3 endo-cellulase from Bacillus subtilis 1AJ3 and their application in the saccharification of switchgrass and coffee grounds (2020), AMB Express, 10, 42.
[Zhao 2021] Zhao, X.; Liu, L.; Deng, Z.; Liu, S.; Yun, J.; Xiao, X.; Li, H. Screening, cloning, enzymatic properties of a novel thermostable cellulase enzyme, and its potential application on water hyacinth utilization (2021), Int. Microbiol., 24, 337-349.